CellML model, repository ModelEngineering/ExplorerSB: Understanding the slow depletion of memory CD4+ T cells in HIV infection

Publication: PMID 17518516

This CellML version of the model has been checked in COR and PCEnv. The units are consistent and the original source code was used to fix the CellML model such that it now runs to recreate the published results. The original paper contains three different mathematical models and this particular CellML model represents the first model of self-renewing memory CD4+ T cell homeostasis in the absence of HIV infection.
ABSTRACT: BACKGROUND: The asymptomatic phase of HIV infection is characterised by a slow decline of peripheral blood CD4(+) T cells. Why this decline is slow is not understood. One potential explanation is that the low average rate of homeostatic proliferation or immune activation dictates the pace of a "runaway" decline of memory CD4(+) T cells, in which activation drives infection, higher viral loads, more recruitment of cells into an activated state, and further infection events. We explore this hypothesis using mathematical models. METHODS AND FINDINGS: Using simple mathematical models of the dynamics of T cell homeostasis and proliferation, we find that this mechanism fails to explain the time scale of CD4(+) memory T cell loss. Instead it predicts the rapid attainment of a stable set point, so other mechanisms must be invoked to explain the slow decline in CD4(+) cells. CONCLUSIONS: A runaway cycle in which elevated CD4(+) T cell activation and proliferation drive HIV production and vice versa cannot explain the pace of depletion during chronic HIV infection. We summarize some alternative mechanisms by which the CD4(+) memory T cell homeostatic set point might slowly diminish. While none are mutually exclusive, the phenomenon of viral rebound, in which interruption of antiretroviral therapy causes a rapid return to pretreatment viral load and T cell counts, supports the model of virus adaptation as a major force driving depletion.
The original paper reference is cited below:
Understanding the slow depletion of memory CD4+ T cells in HIV infection, Andrew Yates, Jaroslav Stark, Nigel Klein, Rustom Antia, and Robin Callard, 2007, PLoS Medicine, volume 4, issue 5, 948-955. PubMed ID: 17518516

Component x
  values: x = 1
  d(x)/dtime = 2 * r * y - (a * x * (1 - x / kappa) + d1 * x * x / kappa)
Component y
  values: y = 0
  d(y)/dtime = a * x * (1 - x / kappa) - (r + d2) * y
Component model_parameters
  values: a = 0.03333 first order rate constant, d1 = 0.005 first order rate constant, r = 1 first order rate constant, kappa = 1
  d2 = (-99 * a * d1 + a * r + d1 * r) / (a - d1)